PsrA regulon
Moritella sp. PE36, RegPrecise 3

Biological process: Fatty acid degradation
Effector: Oleate
Regulator family: TetR
Regulator locus tag: PE36_04678
Regulog: PsrA - Psychromonadaceae/Aeromonadales
Regulator type: Transcription factor
Regulation mode: repressor
Size: 9 genes in 6 operons
Method: comparative genomics reconstruction; positions are relative to the first gene's start codon

Regulated operons:
- fadB-fadA. Sites: AGTTAAACAGTCGTTTAAAA at -135 (score 5.6); TTTAAAATAAGTGTTGAAAT at -122 (score 4.8). Genes: fadB (PE36_15295): Enoyl-CoA hydratase (EC 4.2.1.17) / Delta(3)-cis-delta(2)-trans-enoyl-CoA isomerase (EC 5.3.3.8) / 3-hydroxyacyl-CoA dehydrogenase (EC 1.1.1.35) / 3-hydroxybutyryl-CoA epimerase (EC 5.1.2.3); fadA (PE36_15300): 3-ketoacyl-CoA thiolase (EC 2.3.1.16) @ Acetyl-CoA acetyltransferase (EC 2.3.1.9).
- fadD2. Site: AATCATACGACTGTTTAAAT at -138 (score 5.3). Genes: fadD2 (PE36_17450): long-chain-fatty-acid--CoA ligase.
- PE36_15065. Site: ATTCAAACATATGTTTGAAA at -55 (score 5.7). Genes: PE36_15065: acetyl-CoA acetyltransferase.
- fadH. Sites: GATTAAAATAGCGTTTGAAA at -132 (score 4.4); TTTGAAATGAACGATTAAAT at -119 (score 4.3). Genes: fadH (PE36_13067): 2,4-dienoyl-CoA reductase (EC 1.3.1.34).
- fadI-fadJ. Site: TTTCAAACTAATGTTTGAAT at -96 (score 5.1). Genes: fadI (PE36_17987): 3-ketoacyl-CoA thiolase (EC 2.3.1.16) @ Acetyl-CoA acetyltransferase (EC 2.3.1.9); fadJ (PE36_17982): Enoyl-CoA hydratase (EC 4.2.1.17) / Delta(3)-cis-delta(2)-trans-enoyl-CoA isomerase (EC 5.3.3.8) / 3-hydroxyacyl-CoA dehydrogenase (EC 1.1.1.35) / 3-hydroxybutyryl-CoA epimerase (EC 5.1.2.3).
- psrA-fadE1. Sites: TTTCAAACATTTGTTTACAT at -81 (score 5.3); TTTAAAACGTTCGTTTAAAA at -30 (score 5.6). Genes: psrA (PE36_04678): Predicted transcriptional regulator for fatty acid degradation PsrA, TetR family; fadE1 (PE36_04673): Acyl-CoA dehydrogenase, short-chain specific (EC 1.3.99.2).
